Glycan: (GlcA)4 (GlcNAc)5 (L4-en-thrHexA)1
KEGG glycan G02826

## Properties
Mass: 1912.6
Composition: (GlcA)4 (GlcNAc)5 (L4-en-thrHexA)1

## Cross-references
CCSD
GlyTouCan: G76659IP
JCGGDB: JCGG-STR009767
